Causal activity model. Organism: Danio rerio.

1. activity of ube3a [PMID 40930424]
   is causally upstream of or within swimming behavior [PMID 40930424]
2. activity of ube3a [PMID 40930424]
   is causally upstream of or within aggressive behavior [PMID 40930424]
3. activity of ube3a [PMID 40930424]
   is causally upstream of or within social behavior [PMID 40930424]

Gene products: ube3a

Model: Social behavior enabled by ube3a Drer